Organism: Homo sapiens

Ligands in cell-cell communication lists:
WFIKKN2 (WAP, Kazal, immunoglobulin, Kunitz and NTR domain-containing protein 2): listed by Cellinker (via LIANA), ConnectomeDB2025, ICELLNET v2, LIANA consensus, NicheNet v2; PMID 32822567, 37398498
DNAJB11 (DnaJ homolog subfamily B member 11): listed by ConnectomeDB2025, LIANA consensus, connectomeDB2020; plasma membrane ligand; inferred from the human pair; PMID 20335479
HAPLN1 (Hyaluronan and proteoglycan link protein 1): listed by Cellinker (via LIANA), LIANA consensus, NicheNet v2
ICAM5 (Intercellular adhesion molecule 5): listed by Cellinker (via LIANA), ICELLNET v2, NicheNet v2; PMID 32822567
LRRTM2 (Leucine-rich repeat transmembrane neuronal protein 2): listed by Cellinker (via LIANA), NicheNet v2
CSF1R (Macrophage colony-stimulating factor 1 receptor): listed by Cellinker (via LIANA)
IGFBP7 (Insulin-like growth factor-binding protein 7): listed by ICELLNET v2; PMID 32822567
IGFBPL1 (Insulin-like growth factor-binding protein-like 1): listed by ICELLNET v2; PMID 32822567
LTF (Lactotransferrin): listed by ICELLNET v2; PMID 32822567

Receptor: PRTG
Protein name: Protogenin